Annexin A4 (gene ANXA4, UniProt P13214, BMDBP02751)

Organism: Bos taurus
Type: enzyme
General function: Involved in calcium ion binding
Specific function: May play a role in alveolar type II cells through interaction with the surfactant protein SFTPA1 (SP-A).

Associated metabolites:
Calcium